D-ribose degradation in Escherichia coli O81 (strain ED1a)

Class: Carbohydrate metabolism

Sub-pathway: D-ribose 5-phosphate from beta-D-ribopyranose
Step 1 of 2: D-ribose pyranase, gene rbsD (ECED1_4438), UniProt B7N2I7, EC 5.4.99.62
  beta-D-ribopyranose = beta-D-ribofuranose [RHEA:25432]
  Location: Cytoplasm
  Evidence for the pathway: by sequence model
